Organism: Pseudomonas aeruginosa PAO1
Source: Abasy Atlas

Activated targets (1):
- algU (PA0762), RNA polymerase sigma factor AlgU: strong evidence

Regulon: mucA regulon
Regulator gene: PA0763, sigma factor AlgU negative regulator MucA
